Ortholog: MFS transporter, OCT family, solute carrier family 22 (organic cation transporter), member 16
KEGG ortholog K08212
Symbol: SLC22A16

Functional classification:
- KEGG Orthology (KO) > Brite Hierarchies > Protein families: signaling and cellular processes > Transporters
- Transporters > Solute carrier family (SLC) > SLC22: Organic cation/anion/zwitterion transporter
- Transporters > Major facilitator superfamily (MFS) > Organic acid transporters > Organic cation transporter (OCT) family

Genes in model organisms:
- Homo sapiens (human): SLC22A16
- Mus musculus (house mouse): Slc22a16
- Rattus norvegicus (rat): Slc22a16
- Danio rerio (zebrafish): slc22a16

Cross-references:
- GO: 0015226
- TC: 2.A.1.19.12

References:
- Okabe M et al. Characterization of the organic cation transporter SLC22A16: a doxorubicin importer. Biochem Biophys Res Commun 333:754-62 (2005) doi:10.1016/j.bbrc.2005.05.174
